Ift46 (MGI:MGI:1923818)
Organism: Mus musculus
Type: Gene Ontology causal activity model

Annotated activities:
- Ift46 acts causally upstream of or within cilium-dependent cell motility [PMID 17312020]
- Ift46 acts causally upstream of or within protein transport [PMID 17312020]
- Ift46 acts causally upstream of or within smoothened signaling pathway (occurs in osteoblast) [PMID 21289087]
- Ift46 acts causally upstream of or within regulation of cilium assembly [PMID 17312020]
- Ift46 acts causally upstream of or within intraciliary transport [PMID 19253336]
- Ift46 acts causally upstream of or within cilium assembly (occurs in osteoblast) [PMID 21289087]
- Ift46 acts causally upstream of or within axoneme assembly [PMID 17312020]
- Ift46 acts causally upstream of or within regulation of protein stability [PMID 17312020]
- Ift46 acts causally upstream of or within cilium organization [PMID 17312020]
- Ift46 has protein binding; input Ift57 [PMID 17312020]
- Ift46 has protein binding; input Ift88 [PMID 17312020]
Other statements:
- Ift46 (located in centrosome) [PMID 19253336]
- Ift46 (located in ciliary base) [PMID 17312020]
- Ift46 (located in ciliary membrane) [PMID 17312020]
- Ift46 (located in cilium (part of chondrocyte)) [PMID 17720815]
- Ift46 (located in cilium) [PMID 19253336]
- Ift46 (located in motile cilium) [PMID 17312020]
- Ift46 (part of intraciliary transport particle B) [PMID 19253336]